IP6K1 (inositol hexakisphosphate kinase 1)
Signalling relations curated in SPIKE. Organism: Homo sapiens.

- Interacts with: EXOSC7 (IP) [PMID 16189514]